Pathway: ethanolamine degradation
Organism: Salmonella heidelberg (strain SL476)

Class: Amine and polyamine degradation

Member: Ethanolamine ammonia-lyase small subunit, gene eutC (SeHA_C2717), UniProt B4TCI7, EC 4.3.1.7
  ethanolamine = acetaldehyde + NH4(+) [RHEA:15313]
  Cofactors: adenosylcob(III)alamin
  Location: Bacterial microcompartment
  Evidence for the pathway: by sequence model
